3alpha,7alpha-Dihydroxy-5beta-cholestanate (cpd02773) in ModelSEED biochemistry

formula C27H45O4, charge -1, mass 433.0; SMILES C[C@H](CCC[C@@H](C)[C@H]1CC[C@H]2[C@@H]3[C@H](O)C[C@@H]4C[C@H](O)CC[C@]4(C)[C@H]3CC[C@]12C)C(=O)[O-]; InChIKey ITZYGDKGRKKBSN-RXDNHGQQSA-M

Synonyms: (25R)-3alpha,7alpha-dihydroxy-5-beta-cholestan-26-oate; (25R)-3alpha,7alpha-dihydroxy-5-beta-cholestanate; (25R)-3alpha,7alpha-dihydroxy-5beta-cholestan-26-oate; 3-alpha,7-alpha-dihydroxy-5-beta-cholestanate; 3-alpha,7-alpha-dihydroxy-5-beta-cholestanoate; 3alpha,7alpha-Dihydroxy-5beta-cholestanoate

KEGG C04554; MetaCyc CPD-1834; ChEBI 58750; BiGG dhcholestanate

Formed in:
- H2O + NAD + 3alpha,7alpha-Dihydroxy-5beta-cholestan-26-al => NADH + 2 H+ + 3alpha,7alpha-Dihydroxy-5beta-cholestanate (rxn03106, EC 1.2.1.3)
- NADPH + O2 + 3alpha,7alpha-Dihydroxy-5beta-cholestan-26-al => H2O + NADP + 3alpha,7alpha-Dihydroxy-5beta-cholestanate (rxn13953, EC 1.14.13.15)
- H2O + NAD + (25R)-3alpha,7alpha-dihydroxy-5beta-cholestan-26-al => NADH + 2 H+ + 3alpha,7alpha-Dihydroxy-5beta-cholestanate (rxn25882, EC 1.2.1.40)
- O2 + H+ + (25R)-3alpha,7alpha-dihydroxy-5beta-cholestan-26-al + 2 Reduced-adrenal-ferredoxins <=> H2O + 3alpha,7alpha-Dihydroxy-5beta-cholestanate + 2 Oxidized-adrenal-ferredoxins (rxn42768)
- 3 O2 + 5 H+ + 5beta-Cholestane-3alpha,7alpha-diol + 6 Reduced-adrenal-ferredoxins <=> 4 H2O + 3alpha,7alpha-Dihydroxy-5beta-cholestanate + 6 Oxidized-adrenal-ferredoxins (rxn42798, EC 1.14.15.15)
Consumed in:
- ATP + CoA + 3alpha,7alpha-Dihydroxy-5beta-cholestanate <=> PPi + AMP + 3alpha,7alpha-Dihydroxy-5beta-cholestanoyl-CoA (rxn03107, EC 6.2.1.28, 6.2.1.7)
- ATP + CoA + 3alpha,7alpha-Dihydroxy-5beta-cholestanate <=> PPi + AMP + (25R)-3alpha,7alpha-Dihydroxy-5beta-cholestanoyl-CoA (rxn14212, EC 6.2.1.28, 6.2.1.7)
- ATP + CoA + 3alpha,7alpha-Dihydroxy-5beta-cholestanate <=> PPi + AMP + (25R)-3alpha,7alpha-dihydroxy-5beta-cholestan-26-oyl-CoA (rxn49430)